EC 1.14.14.85, 7-deoxyloganate 7-hydroxylase (SABIO-RK enzyme)
Class: Oxidoreductases > Acting on paired donors with incorporation of molecular oxygen > With reduced flavin or flavoprotein as one donor, and incorporation of one atom of oxygen

Reactions measured:
- H+ + NADPH + O2 + 7-Deoxyloganate <-> H2O + NADP+ + Loganate